EC 2.3.1.218: phenylpropanoylacetyl-CoA synthase

Other names: phenylpropanoyl-diketide-CoA synthase
Class: Transferases (EC 2.-.-.-) > Acyltransferases (EC 2.3.-.-) > Transferring groups other than amino-acyl groups (EC 2.3.1.-)
Reaction catalysed:
- (E)-feruloyl-CoA + malonyl-CoA + H(+) = (E)-feruloylacetyl-CoA + CO2 + CoA
- 4-coumaroyl-CoA + malonyl-CoA + H(+) = (4-coumaroyl)acetyl-CoA + CO2 + CoA
Rhea reactions: (E)-feruloyl-CoA + malonyl-CoA + H(+) = (E)-feruloylacetyl-CoA + CO2 + CoA (RHEA:22500); 4-coumaroyl-CoA + malonyl-CoA + H(+) = (4-coumaroyl)acetyl-CoA + CO2 + CoA (RHEA:35115)
Comments:
- The enzyme has been characterized from the plant Curcuma longa (turmeric).
- It prefers feruloyl-CoA, and has no activity with cinnamoyl-CoA.
Pathways recorded on its proteins:
- Secondary metabolite biosynthesis; flavonoid biosynthesis (1)

Swiss-Prot proteins (1 in 1 organisms):
- Curcuma longa (Turmeric) (Curcuma domestica): DCS (C0SVZ5)
